Text mining of the figure suggests these Homo sapiens genes: SLC2A1, HK2, CTRL, GPI, PFKP, TKT, ALDOA, GAPDH, NDUFA13, PGK1, PGAM1, ENO1, ENO3, HIF1A, PKM, PDK1

Caption: Concerted effects of iAs-induced Nrf2 and HIF1α on glycolytic metabolism. A. Venn diagrams showing overlapping of genes enriched with Nrf2 and HIF1α induced by iAs as determined by ChIP-seq. B. KEGG pathway analyses of the iAs-induced Nrf2-enriched genes (upper) and HIF1α-enriched genes (bottom). C. Diagram of glycolysis and the key enzymes at the indicated steps of glycolysis. Cyan color indicates the genes that are mainly enriched with Nrf2 in response to iAs; pink color indicates the genes that are mostly enriched with HIF1α induced by iAs; and yellow color shows the genes that are enriched with both Nrf2 and HIF1α in the cells treated with iAs. Right panels are the screenshot examples of the glycolytic genes enriched with Nrf2, HIF1α or both.
Paper: Nrf2 and HIF1α converge to arsenic-induced metabolic reprogramming and the formation of the cancer stem-like cells. Zhuoyue Bi, et al. Theranostics. 2020;10(9):4134-4149. PMC7086359, Figure 6
Pathway figure: Concerted effects of iAs-induced Nrf2 and HIF1A on glycolytic metabolism
